Galactose metabolism

ModelSEED model template for mycobacteria. Each reaction is followed by the functional roles that bring it into a model.

UDP-galactose <=> UDP-D-galacto-1,4-furanose (rxn00358; conditional)
  requires: UDP-galactopyranose mutase (EC 5.4.99.9)
H2O + Melitose => Sucrose + Galactose (rxn00818; conditional)
  requires: Alpha-galactosidase (EC 3.2.1.22)
H2O + Sucrose => D-Glucose + D-Fructose (rxn00575; conditional)
  requires: Oligo-1,6-glucosidase (EC 3.2.1.10)
D-Glucose + UDP-galactose <=> UDP + H+ + LACT (rxn00356; conditional)
LACT + Protein N-pros-phosphohistidine <=> Lactose-6-phosphate + Protein histidine (rxn06677; conditional)
H2O + Lactose-6-phosphate => beta-D-Glucose + 6-Phospho-D-galactose (rxn02332; conditional)
  requires: 6-phospho-beta-galactosidase (EC 3.2.1.85)
6-Phospho-D-galactose <=> D-Tagatose 6-phosphate (rxn02318; conditional)
  requires: Galactose-6-phosphate isomerase, LacA subunit (EC 5.3.1.26) OR Galactose-6-phosphate isomerase, LacB subunit (EC 5.3.1.26)
ATP + D-Tagatose 6-phosphate <=> ADP + H+ + D-Tagatose 1,6-biphosphate (rxn02314; conditional)
  requires: (Tagatose-6-phosphate kinase (EC 2.7.1.144) AND 1-phosphofructokinase (EC 2.7.1.56)) OR 6-phosphofructokinase (EC 2.7.1.11)
D-Tagatose 1,6-biphosphate <=> Glycerone-phosphate + Glyceraldehyde3-phosphate (rxn00787; conditional)
  requires: Tagatose 1,6-bisphosphate aldolase (EC 4.1.2.40)
2-Dehydro-3-deoxy-D-galactonate 6-phosphate <=> Pyruvate + Glyceraldehyde3-phosphate (rxn00783; conditional)
  requires: 2-dehydro-3-deoxyphosphogalactonate aldolase (EC 4.1.2.21)
H2O + Galactosylglycerol <=> Glycerol + Galactose (rxn00819; conditional)
NAD + Galactose <=> NADH + H+ + D-Galactono-1,4-lactone (rxn00810; conditional)
  requires: galactose 1-dehydrogenase (EC 1.1.1.48)
H2O + D-Galactono-1,4-lactone <=> H+ + D-Galactonate (rxn02174; conditional)
D-Galactonate => H2O + 2-Dehydro-3-deoxy-D-galactonate (rxn02173; conditional)
  requires: Galactonate dehydratase (EC 4.2.1.6) OR galactonate dehydratase (EC 4.2.1.6)
ATP + 2-Dehydro-3-deoxy-D-galactonate <=> ADP + H+ + 2-Dehydro-3-deoxy-D-galactonate 6-phosphate (rxn02429; conditional)
  requires: 2-dehydro-3-deoxygalactonokinase (EC 2.7.1.58)
H2O + Epimelibiose <=> Galactose + D-Mannose (rxn00977; conditional)
NADP + Galactose <=> NADPH + H+ + D-Galactono-1,5-lactone (rxn00812; conditional)
  requires: galactose 1-dehydrogenase (NADP+) (EC 1.1.1.120) OR galactose 1-dehydrogenase (EC 1.1.1.48)
NAD + Galactose <=> NADH + H+ + D-Galactono-1,5-lactone (rxn12185; conditional)
  requires: aldose 1-dehydrogenase (EC 1.1.1.121) OR galactose 1-dehydrogenase (EC 1.1.1.48)
NADP + beta D-Galactose <=> NADPH + H+ + D-Galactono-1,5-lactone (rxn15128; gapfilling)
NADP + alpha-D-Galactose <=> NADPH + H+ + D-Galactono-1,5-lactone (rxn15129; gapfilling)
NAD + beta D-Galactose <=> NADH + H+ + D-Galactono-1,5-lactone (rxn15742; gapfilling)
NAD + alpha-D-Galactose <=> NADH + H+ + D-Galactono-1,5-lactone (rxn15743; gapfilling)
H2O + Melitose => D-Fructose + Melibiose (rxn01737; conditional)
  requires: Sucrose-6-phosphate hydrolase (EC 3.2.1.B3)
H2O + Melibiose <=> D-Glucose + Galactose (rxn00817; conditional)
  requires: Alpha-galactosidase (EC 3.2.1.22)
NADP + Galactose <=> NADPH + H+ + D-Galactono-1,4-lactone (rxn00813; conditional)
  requires: galactose 1-dehydrogenase (NADP+) (EC 1.1.1.120) OR galactose 1-dehydrogenase (EC 1.1.1.48)
NAD + beta D-Galactose <=> NADH + H+ + D-Galactono-1,4-lactone (rxn15124; gapfilling)
NAD + alpha-D-Galactose <=> NADH + H+ + D-Galactono-1,4-lactone (rxn15125; gapfilling)
NADP + beta D-Galactose <=> NADPH + H+ + D-Galactono-1,4-lactone (rxn15130; gapfilling)
NADP + alpha-D-Galactose <=> NADPH + H+ + D-Galactono-1,4-lactone (rxn15131; gapfilling)
H2O + Melibiitol <=> Galactose + Sorbitol (rxn02093; conditional)
H2O + O2 + Galactose <=> H2O2 + H+ + D-Galactonate (rxn00814; conditional)
  requires: galactose oxidase (EC 1.1.3.9)
H2O + Manninotriose => Galactose + Melibiose (rxn03838; conditional)
  requires: Alpha-galactosidase (EC 3.2.1.22)
NADH + H+ + Galactose <=> NAD + Dulcose (rxn11551; conditional)
  requires: aldehyde reductase (EC 1.1.1.21)
NAD + Dulcose <=> NADH + H+ + D-Tagatose (rxn02095; conditional)
  requires: galactitol 2-dehydrogenase (EC 1.1.1.16)
ATP + D-Tagatose <=> ADP + H+ + D-Tagatose 6-phosphate (rxn02094; conditional)
CTP + D-Tagatose 6-phosphate <=> H+ + CDP + D-Tagatose 1,6-biphosphate (rxn02315; conditional)
UTP + D-Tagatose 6-phosphate <=> UDP + H+ + D-Tagatose 1,6-biphosphate (rxn02316; conditional)
ITP + D-Tagatose 6-phosphate <=> H+ + IDP + D-Tagatose 1,6-biphosphate (rxn02317; conditional)
N-Acetyl-D-chondrosamine + Protein N-pros-phosphohistidine <=> N-Acetyl-D-galactosamine 6-phosphate + Protein histidine (rxn11878; conditional)
H2O + N-Acetyl-D-galactosamine 6-phosphate <=> Acetate + D-Galactosamine 6-phosphate (rxn03504; conditional)
H2O + D-Galactosamine 6-phosphate <=> NH3 + D-Tagatose 6-phosphate (rxn11877; conditional)
NAD + Galactitol 1-phosphate <=> NADH + H+ + D-Tagatose 6-phosphate (rxn03856; conditional)
  requires: Galactitol-1-phosphate 5-dehydrogenase (EC 1.1.1.251) OR galactitol-1-phosphate 5-dehydrogenase (EC 1.1.1.251)
D-Chondrosamine + Protein N-pros-phosphohistidine <=> D-Galactosamine 6-phosphate + Protein histidine (rxn11879; conditional)
H2O + Melitose => Sucrose + beta D-Galactose (rxn15140; gapfilling)
H2O + Sucrose => D-Fructose + beta-D-Glucose (rxn15067; gapfilling)
UDP-galactose + beta-D-Glucose <=> UDP + H+ + beta-Lactose (rxn15047; gapfilling)
beta-Lactose + Protein N-pros-phosphohistidine => Lactose-6-phosphate + Protein histidine (rxn15459; gapfilling)
H2O + Melitose => Sucrose + alpha-D-Galactose (rxn15141; gapfilling)
H2O + Sucrose => D-Fructose + alpha-D-Glucose (rxn15068; gapfilling)
UDP-galactose + alpha-D-Glucose <=> UDP + H+ + beta-Lactose (rxn15048; gapfilling)
H2O + beta-Lactose => beta D-Galactose + alpha-D-Glucose (rxn35560; gapfilling)
NADH + H+ + beta D-Galactose <=> NAD + Dulcose (rxn15122; gapfilling)
Dulcose + Protein N-pros-phosphohistidine <=> Galactitol 1-phosphate + Protein histidine (rxn06934; conditional)
H2O + Galactosylglycerol => Glycerol + beta D-Galactose (rxn15142; gapfilling)
NADPH + H+ + beta D-Galactose <=> NADP + Dulcose (rxn15126; gapfilling)
NADPH + H+ + Galactose <=> NADP + Dulcose (rxn11552; conditional)
  requires: aldehyde reductase (EC 1.1.1.21)
NADH + H+ + alpha-D-Galactose <=> NAD + Dulcose (rxn15123; gapfilling)
NADPH + H+ + alpha-D-Galactose <=> NADP + Dulcose (rxn15127; gapfilling)
H2O + Galactosylglycerol => Glycerol + alpha-D-Galactose (rxn15143; gapfilling)
H2O + O2 + alpha-D-Galactose => H2O2 + H+ + D-Galactonate (rxn15133; gapfilling)
H2O + Epimelibiose => alpha-D-Galactose + alpha-D-Mannose (rxn15179; gapfilling)
H2O + Melibiitol => Sorbitol + alpha-D-Galactose (rxn15380; gapfilling)
H2O + Melibiitol => Sorbitol + beta D-Galactose (rxn15379; gapfilling)
H2O + O2 + beta D-Galactose => H2O2 + H+ + D-Galactonate (rxn15132; gapfilling)
H2O + Manninotriose => alpha-D-Galactose + Melibiose (rxn15541; gapfilling)
H2O + Melibiose => alpha-D-Galactose + alpha-D-Glucose (rxn15139; gapfilling)
H2O + LACT => Galactose + alpha-D-Glucose (rxn15230; gapfilling)
N-Acetyl-beta-D-galactosamine + Protein N-pros-phosphohistidine => N-Acetyl-D-galactosamine 6-phosphate + Protein histidine (rxn15728; gapfilling)